# Ropivacaine (INN)
KEGG drug D08490
Also called: Naropin (TN)

Properties
  Formula: C17H26N2O
  Exact mass: 274.2045
  Mol weight: 274.40

Efficacy
  Anesthetic (local)

Targets
  SCN1A
  SCN2A
  SCN3A
  SCN4A
  SCN5A
  SCN8A
  SCN9A
  SCN10A
  SCN11A

Pathways of the targets
  Dopaminergic synapse (hsa04728)

Metabolism
  Enzyme: CYP1A2, CYP3A4

Class
  Neuropsychiatric agent
  DG02030  Anesthetics
  DG01675  Local anesthetic
  DG01673  Amide type local anesthetic
  Metabolizing enzyme substrate
  DG01892  CYP1A2 substrate
  DG01633  CYP3A/CYP3A4 substrate
  DG02913  CYP3A4 substrate

Classification
  Anatomical Therapeutic Chemical (ATC) classification > N NERVOUS SYSTEM > N01 ANESTHETICS > N01B ANESTHETICS, LOCAL > N01BB Amides > N01BB09 Ropivacaine
  Drug groups > Neuropsychiatric agent > DG02030  Anesthetics > DG01675  Local anesthetic > DG01673  Amide type local anesthetic > DG00806  Ropivacaine
  Drug groups > Metabolizing enzyme substrate > DG01892  CYP1A2 substrate > DG00806  Ropivacaine
  Drug groups > Metabolizing enzyme substrate > DG01633  CYP3A/CYP3A4 substrate > DG02913  CYP3A4 substrate > DG00806  Ropivacaine
  Target-based classification of drugs > Ion channels > Voltage-gated ion channels > Sodium channels > SCN1A
  Target-based classification of drugs > Ion channels > Voltage-gated ion channels > Sodium channels > SCN2A
  Target-based classification of drugs > Ion channels > Voltage-gated ion channels > Sodium channels > SCN3A
  Target-based classification of drugs > Ion channels > Voltage-gated ion channels > Sodium channels > SCN4A
  Target-based classification of drugs > Ion channels > Voltage-gated ion channels > Sodium channels > SCN5A
  Target-based classification of drugs > Ion channels > Voltage-gated ion channels > Sodium channels > SCN8A
  Target-based classification of drugs > Ion channels > Voltage-gated ion channels > Sodium channels > SCN9A
  Target-based classification of drugs > Ion channels > Voltage-gated ion channels > Sodium channels > SCN10A
  Target-based classification of drugs > Ion channels > Voltage-gated ion channels > Sodium channels > SCN11A
  Drug metabolizing enzymes and transporters [br08309.html] > Drug metabolizing enzymes

Comment
  Same as: C07532
  ATC code: N01BB09
  Chemical structure group: DG00806
  Product (DG00806): D04048<JP/US>

Cross-references
  CAS: 84057-95-4
  PubChem: 96025176
  LigandBox: D08490
  NIKKAJI: J33.095G
